Leriglitazone (USAN/INN)
KEGG drug D11603
Also called: 1-Hydroxypioglitazone

## Properties
- Formula: C19H20N2O4S
- Exact mass: 372.1144
- Mol weight: 372.44

## Efficacy
- Peroxisome proliferator-activated receptor (PPAR) gamma agonist

## Targets
- NR1C3 (PPARG)

## Class
- Antidiabetic agent
- DG01685  Insulin sensitizer
- DG01795  PPAR gamma agonist
- DG01683  Thiazolidinedione type PPAR agonist
- DG02044  Hypoglycemic agent
- DG01683  Thiazolidinedione type PPAR agonist

## Classification
- Anatomical Therapeutic Chemical (ATC) classification > A ALIMENTARY TRACT AND METABOLISM > A16 OTHER ALIMENTARY TRACT AND METABOLISM PRODUCTS > A16A OTHER ALIMENTARY TRACT AND METABOLISM PRODUCTS > A16AX Various alimentary tract and metabolism products > A16AX23 Leriglitazone
- Drug groups > Antidiabetic agent > DG01685  Insulin sensitizer > DG01795  PPAR gamma agonist > DG01683  Thiazolidinedione type PPAR agonist > DG03060  Leriglitazone
- Drug groups > Antidiabetic agent > DG02044  Hypoglycemic agent > DG01683  Thiazolidinedione type PPAR agonist > DG03060  Leriglitazone
- Target-based classification of drugs > Nuclear receptors > Thyroid hormone like receptors > Peroxisome proliferator-activated receptor (PPAR) > NR1C3 (PPARG)

## Comment
- Treatment of X-linked adrenoleukodystrophy
- ATC code: A16AX23
- Chemical structure group: DG03060

## Cross-references
- CAS: 146062-44-4
- PubChem: 405226470
